EC 1.14.11.33: DNA oxidative demethylase

Other names: alkylated DNA repair protein
Class: Oxidoreductases (EC 1.-.-.-) > Acting on paired donors, with incorporation or reduction of molecular oxygen. The oxygen incorporated need not be derived from O2 (EC 1.14.-.-) > With 2-oxoglutarate as one donor, and incorporation of one atom each of oxygen into both donors (EC 1.14.11.-)
Reaction catalysed:
- a methylated nucleobase within DNA + 2-oxoglutarate + O2 = a nucleobase within DNA + formaldehyde + succinate + CO2
Rhea reactions: a methylated nucleobase within DNA + 2-oxoglutarate + O2 = a nucleobase within DNA + formaldehyde + succinate + CO2 (RHEA:30299)
Comments:
- Activity is slightly stimulated by ascorbate.
- Catalyzes oxidative demethylation of the DNA base lesions N(1)-methyladenine, N(3)-methylcytosine, N(1)-methylguanine, and N(3)-methylthymine.
- It works better on single-stranded DNA (ssDNA) and is capable of repairing damaged bases in RNA.
Cofactors recorded on its proteins: Fe(2+) (14)

Swiss-Prot proteins (14 in 9 organisms):
- Arabidopsis thaliana (Mouse-ear cress): ALKBH2 (Q9SIE0)
- Bos taurus (Bovine): ALKBH2 (Q58DM4), ALKBH3 (Q32L00)
- Caulobacter vibrioides (strain ATCC 19089 / CIP 103742 / CB 15) (Caulobacter crescentus): alkB (P0CAT7)
- Caulobacter vibrioides (strain NA1000 / CB15N) (Caulobacter crescentus): alkB (B8GWW6)
- Escherichia coli (strain K12): alkB (P05050)
- Homo sapiens (Human): ALKBH1 (Q13686), ALKBH2 (Q6NS38), ALKBH3 (Q96Q83)
- Mus musculus (Mouse): Alkbh1 (P0CB42), Alkbh2 (Q6P6J4), Alkbh3 (Q8K1E6)
- Rattus norvegicus (Rat): Alkbh3 (Q5XIC8)
- Salmonella typhimurium (strain LT2 / SGSC1412 / ATCC 700720): alkB (P37462)
